heme b biosynthesis I (aerobic)

Organism: Saccharomyces cerevisiae S288C
Source: YeastCyc 27.5

Identifier: HEME-BIOSYNTHESIS-II
Pathway class: Heme b Biosynthesis
Part of: superpathway of heme b biosynthesis from glycine
Linked pathways: ferroheme b -> heme a biosynthesis
Evidence: computational, experimental
References: PMID 2180703, 2838478, 8621563, 8473299

Summary:
reference for curation (EC.: 4.99.1.1) Karlberg, T., et al. Biochemistry (2002) 46:13499-13506. (EC:1.3.3.3) Labbe, P. Methods Enzymol (1997) 281:367-378.

Reactions in order:
1. uroporphyrinogen-III + 4 H+ => 4 CO2 + coproporphyrinogen III (EC 4.1.1.37; UROGENDECARBOX-RXN)
   enzyme: uroporphyrinogen decarboxylase, encoded by HEM12 (YDR047W)
2. coproporphyrinogen III + oxygen + 2 H+ => protoporphyrinogen IX + 2 CO2 + 2 H2O (EC 1.3.3.3; RXN0-1461)
   enzyme: aerobic coproporphyrinogen oxidase, encoded by HEM13 (YDR044W)
3. protoporphyrinogen IX + 3 oxygen => protoporphyrin IX + 3 hydrogen peroxide (EC 1.3.3.4; PROTOPORGENOXI-RXN)
   enzyme: protoporphyrinogen oxidase, encoded by HEM14 (YER014W)
4. protoporphyrin IX + Fe2+ => ferroheme b + 2 H+ (EC 4.98.1.1; PROTOHEMEFERROCHELAT-RXN)
   enzyme: protoheme ferrolyase, encoded by HEM15 (YOR176W)

Genes (4): HEM12, HEM13, HEM14, HEM15
